Megaloencephalic leukoencephalopathy with subcortical cysts
KEGG disease H00875
Category: Nervous system disease

Megaloencephalic leukoencephalopathy with subcortical cysts (MLC) is a rare leukodystrophy characterized by macrocephaly and a slowly progressive clinical course marked by spasticity and cognitive decline. Magnetic resonance imaging (MRI) shows bilateral extensive white-matter changes with cysts in the temporal regions. Based on the clinical and MRI features, MLC can be distinguished from other conditions (ie, Alexander disease, Canavan disease, glutaric acidemia type I) that present in infancy with megalencephaly. An autosomal recessive mutations in the MLC1 gene have been shown to cause this condition. Recently, mutations in HEPACAM gene are reported to be associated with MLC.

[Genes]
(MLC1) MLC1 (modulator of VRAC current 1)
(MLC2A/2B) HEPACAM (hepatic and glial cell adhesion molecule)
(MLC3) GPRC5B (G protein-coupled receptor class C group 5 member B)
(MLC4) AQP4 (aquaporin 4)

[Parent group]
Progressive leukoencephalopathy

[Classification]
Human diseases in ICD-11 classification > 08 Diseases of the nervous system > Multiple sclerosis or other white matter disorders > 8A44  Leukodystrophies

[Cross-references]
ICD-11: 8A44.3
MeSH: C536141
OMIM: 604004 613925 613926 620447 620448

[References]
Singhal BS et al. Megalencephalic leukoencephalopathy with subcortical cysts. J Child Neurol 18:646-52 (2003) doi:10.1177/08830738030180091201
Leegwater PA et al. Mutations of MLC1 (KIAA0027), encoding a putative membrane protein, cause megalencephalic leukoencephalopathy with subcortical cysts. Am J Hum Genet 68:831-8 (2001) PMID:11254442 [MLC1]
Lopez-Hernandez T et al. Mutant GlialCAM causes megalencephalic leukoencephalopathy with subcortical cysts, benign familial macrocephaly, and macrocephaly with retardation and autism. Am J Hum Genet 88:422-32 (2011) PMID:21419380 [MLC2A MLC2B]
Passchier EMJ et al. Aquaporin-4 and GPRC5B: old and new players in controlling brain oedema. Brain 146:3444-3454 (2023) PMID:37143309 [MLC3 MLC4]
